4 reactions in ModelSEED biochemistry, ordered through shared intermediates.

1. ATP + Inositol 1,3,4-trisphosphate <=> ADP + H+ + Inositol 1,3,4,6-tetrakisphosphate
  ATP:1D-myo-inositol-1,3,4-trisphosphate 6-phosphotransferase, rxn02457; EC 2.7.1.159; dG'0 -5.7 +/- 0.4 kcal/mol (eQuilibrator)
2. ATP + Inositol 1,3,4,6-tetrakisphosphate <=> ADP + H+ + Inositol 1,3,4,5,6-pentakisphosphate
  ATP:1D-myo-inositol-1,3,4,6-tetrakisphosphate 5-phosphotransferase, rxn02489; EC 2.7.1.140; dG'0 -7.3 +/- 0.4 kcal/mol (eQuilibrator)
3. H2O + Inositol 1,3,4,5,6-pentakisphosphate <=> Phosphate + Inositol 1,4,5,6-tetrakisphosphate
  RXN-10945.c, rxn21246; EC 3.1.3.-; dG'0 1.0 +/- 0.4 kcal/mol (eQuilibrator)
4. ATP + Inositol 1,4,5,6-tetrakisphosphate <=> ADP + H+ + Inositol 1,3,4,5,6-pentakisphosphate
  ATP:1D-myo-inositol-1,4,5-trisphosphate 6-phosphotransferase, rxn04041; EC 2.7.1.151; dG'0 -7.3 +/- 0.4 kcal/mol (eQuilibrator)

Name of this MetaCyc pathway: D-myo-inositol (1,4,5,6)-tetrakisphosphate biosynthesis
Classes: Cyclitol Biosynthesis; Sugar Alcohol Biosynthesis; Sugar Derivative Biosynthesis; Phospholipid Biosynthesis; Fatty Acid and Lipid Biosynthesis; Secondary Metabolite Biosynthesis
Contained in: superpathway of inositol phosphate compounds